Chitin Degradation

ModelSEED biochemistry holds 23 reactions in this class.

Broader classes: Polysaccharide Degradation; Polymeric Compound Degradation; Carbohydrate Degradation; Degradation/Utilization/Assimilation

Narrower classes: N-acetylglucosamine degradation

Pathways whose reactions all fall in this class (6):
- chitin degradation I (archaea) (9 reactions)
- chitin degradation II (Vibrio) (6 reactions)
- chitin degradation III (Serratia) (7 reactions)
- chitin derivatives degradation (9 reactions)
- N-acetylglucosamine degradation I (3 reactions)
- N-acetylglucosamine degradation II (4 reactions)